# diguanylate cyclase
KEGG ortholog K20955
Symbol: cdgK
EC: 2.7.7.65

Pathways:
* Biofilm formation - Vibrio cholerae (map05111)

Functional classification:
* Enzymes > 2. Transferases > 2.7  Transferring phosphorus-containing groups > 2.7.7  Nucleotidyltransferases > 2.7.7.65  diguanylate cyclase

Cross-references:
* COG: COG2199
* GO: 0052621

References:
* Liu X et al. Identification and characterization of a phosphodiesterase that inversely regulates motility and biofilm formation in Vibrio cholerae. J Bacteriol 192:4541-52 (2010) doi:10.1128/JB.00209-10
